GRM1/5-interacting scaffold proteins
KEGG network element N01880, Homo sapiens
Type: Reference

## Definition
GRM1/5 == (DLG4,DLGAP1,SHANK,HOMER) == NMDAR

## Steps
1. GRM1/5 (GRM1, GRM5) forms a complex with (DLG4,DLGAP1,SHANK,HOMER) ((DLG4, DLGAP1, (SHANK1, SHANK2, SHANK3), (HOMER1, HOMER2, HOMER3))).
2. (DLG4,DLGAP1,SHANK,HOMER) forms a complex with NMDAR (GRIN1, GRIN2A, GRIN2B, GRIN2C, GRIN2D, GRIN3A, GRIN3B).

## Genes
  GRM1; glutamate metabotropic receptor 1 (GeneID 2911)
  GRM5; glutamate metabotropic receptor 5 (GeneID 2915)
  DLG4; discs large MAGUK scaffold protein 4 (GeneID 1742)
  DLGAP1; DLG associated protein 1 (GeneID 9229)
  SHANK1; SH3 and multiple ankyrin repeat domains 1 (GeneID 50944)
  SHANK2; SH3 and multiple ankyrin repeat domains 2 (GeneID 22941)
  SHANK3; SH3 and multiple ankyrin repeat domains 3 (GeneID 85358)
  HOMER1; homer scaffold protein 1 (GeneID 9456)
  HOMER2; homer scaffold protein 2 (GeneID 9455)
  HOMER3; homer scaffold protein 3 (GeneID 9454)
  GRIN1; glutamate ionotropic receptor NMDA type subunit 1 (GeneID 2902)
  GRIN2A; glutamate ionotropic receptor NMDA type subunit 2A (GeneID 2903)
  GRIN2B; glutamate ionotropic receptor NMDA type subunit 2B (GeneID 2904)
  GRIN2C; glutamate ionotropic receptor NMDA type subunit 2C (GeneID 2905)
  GRIN2D; glutamate ionotropic receptor NMDA type subunit 2D (GeneID 2906)
  GRIN3A; glutamate ionotropic receptor NMDA type subunit 3A (GeneID 116443)
  GRIN3B; glutamate ionotropic receptor NMDA type subunit 3B (GeneID 116444)

## Network maps
  Neuroactive ligand signaling (nt06544)

## Pathways
  Glutamatergic synapse (hsa04724)

## References
  Radulovic J and Tronson NC. Preso1, mGluR5 and the machinery of pain. Nat Neurosci 15:805-7 (2012) doi:10.1038/nn.3118
  Matosin N et al. Shifting towards a model of mGluR5 dysregulation in schizophrenia: Consequences for future schizophrenia treatment. Neuropharmacology 115:73-91 (2017) doi:10.1016/j.neuropharm.2015.08.003
  Matosin N et al. Alterations of mGluR5 and its endogenous regulators Norbin, Tamalin and Preso1 in schizophrenia: towards a model of mGluR5 dysregulation. Acta Neuropathol 130:119-29 (2015) doi:10.1007/s00401-015-1411-6
